hexa-methyl octacosanoate (cpd15957) in ModelSEED biochemistry

formula C34H67O2, charge -1, mass 507.0

BiGG hmocta

Formed in:
- 2 NADPH + 3 H+ + D-methylmalonyl-CoA + penta-methyl hexacosanoate <=> H2O + 2 NADP + CoA + CO2 + hexa-methyl octacosanoate (rxn10702)
Consumed in:
- 2 NADPH + 3 H+ + D-methylmalonyl-CoA + hexa-methyl octacosanoate <=> H2O + 2 NADP + CoA + CO2 + hepta-methyl triacontanoic acid (C30:0, plus 7 methyl branches) (rxn10746)